Reaction: D-glycero-alpha-D-manno-heptose 1,7-bisphosphate (MNXM2656) + H2O (WATER) = D-glycero-alpha-D-manno-heptose 1-phosphate (MNXM2657) + phosphate (MNXM9)
Mass and charge balanced.

The same reaction in each source database:
- KEGG: D-glycero-alpha-D-manno-Heptose 1,7-bisphosphate + H2O <=> D-glycero-alpha-D-manno-Heptose 1-phosphate + Orthophosphate
- MetaCyc: D-glycero-alpha-D-manno-heptose 1,7-bisphosphate + H2O => D-glycero-alpha-D-manno-heptose 1-phosphate + phosphate
- Rhea: D-glycero-alpha-D-manno-heptose 1,7-bisphosphate + H2O = D-glycero-alpha-D-manno-heptose 1-phosphate + phosphate
- ModelSEED: H2O + D-glycero-alpha-D-manno-Heptose 1,7-bisphosphate = Phosphate + D-glycero-alpha-D-manno-Heptose 1-phosphate

Names: D-glycero-alpha-D-manno-heptose 1,7-bisphosphate 7-phosphohydrolase; D-glycero-alpha-D-manno-heptose 1,7-bisphosphate 7-phosphatase; R09771; gmhB (gene name); D-glycero-alpha-D-manno-heptose-1,7-bisphosphate 7-phosphatase
EC numbers: 3.1.3.83 (D-glycero-alpha-D-manno-heptose-1,7-bisphosphate 7-phosphatase)
Source identifiers: KEGG R09771, MetaCyc RXN-11365, Rhea 28522, ModelSEED rxn16613
MetaNetX MNXR113175
